irx3b (ZFIN:ZDB-GENE-030131-525)
GO-CAM causal activity model. Organism: Danio rerio.

Annotated activities:
- irx3b acts causally upstream of or within pronephric nephron tubule epithelial cell differentiation [mutant phenotype: PMID 23160512]
- irx3b acts causally upstream of or within pronephric distal tubule development [mutant phenotype: PMID 30394875]
- irx3b acts causally upstream of or within pronephric duct morphogenesis [mutant phenotype: PMID 21761484]